6-O-beta-D-glucosyl-6-hydroxyflavone (cpd25058) in ModelSEED biochemistry

formula C21H20O8, charge 0, mass 400.0; SMILES O=c1cc(-c2ccccc2)oc2ccc(O[C@@H]3O[C@H](CO)[C@@H](O)[C@H](O)[C@H]3O)cc12; InChIKey IGLUETUHJXMGBD-YMQHIKHWSA-N

MetaCyc CPD-8143

Formed in:
- 6-Hydroxyflavone + UDP-GLUCOSE => UDP + H+ + 6-O-beta-D-glucosyl-6-hydroxyflavone (rxn24847, EC 2.4.1.-)
- UDP-glucose + 6-Hydroxyflavone => UDP + H+ + 6-O-beta-D-glucosyl-6-hydroxyflavone (rxn37353, EC 2.4.1.-)